Protein: MLXIPL (MLX interacting protein like)
Species: Homo sapiens
Database: PhosphoSitePlus regulatory sites
Protein type: Transcription factor
UniProt: Q9NP71

Modified sites with a known effect (2):
- S140 phosphorylation: QYVKRRKsPVCGFVT | function: molecular association, regulation; intracellular localization | protein binding: 14-3-3 beta (induced); KPNA2 (disrupted) | note: regulates lipogenesis | PMID 23918932
- S196 phosphorylation: KKRLRKPsREDDLLA | function: molecular association, regulation; intracellular localization | protein binding: 14-3-3 beta (induced); KPNA2 (disrupted) | note: regulates lipogenesis | PMID 23918932
